cytosol perox

Organism: Plasmodium falciparum 3D7
Source: Malaria Parasite Metabolic Pathways (MPMP)

Proteins in the map:
- PF3D7_0207600: serine repeat antigen 5
- PF3D7_0213100: protein SIS1
- PF3D7_0306900: 40S ribosomal protein S23, putative
- PF3D7_0316800: 40S ribosomal protein S15A, putative
- PF3D7_0317800
- PF3D7_0322900
- PF3D7_0416800: small GTP-binding protein sar1
- PF3D7_0422700
- PF3D7_0607000: translation initiation factor IF-2, putative
- PF3D7_0621800: nascent polypeptide-associated complex subunit alpha, putative
- PF3D7_0726500
- PF3D7_0812400: karyopherin alpha
- PF3D7_0918300
- PF3D7_1008400: 26S protease regulatory subunit 4, putative
- PF3D7_1033100: S-adenosylmethionine decarboxylase/ornithine decarboxylase
- PF3D7_1120100: phosphoglycerate mutase, putative
- PF3D7_1126200: 40S ribosomal protein S18, putative
- PF3D7_1136500: casein kinase 1
- PF3D7_1138500: protein phosphatase 2C protein phosphatase PPM2
- PF3D7_1142600: 60S ribosomal protein L35ae, putative
- PF3D7_1144000: 40S ribosomal protein S21
- PF3D7_1206200: eukaryotic translation initiation factor 3 subunit C, putative
- PF3D7_1212700: eukaryotic translation initiation factor 3 subunit A, putative
- PF3D7_1222300: endoplasmin, putative
- PF3D7_1231100: ras-related protein Rab-2
- PF3D7_1238800: acyl-CoA synthetase
- PF3D7_1248900: 26S protease regulatory subunit 8, putative
- PF3D7_1306400: 26S protease regulatory subunit 10B, putative; 26S proteasome AAA-ATPase subunit RPT4, putative
- PF3D7_1308200: carbamoyl phosphate synthetase
- PF3D7_1311500: 26S protease regulatory subunit 7, putative; 26S proteasome AAA-ATPase subunit RPT1, putative
- PF3D7_1331700: glutamine--tRNA ligase, putative
- PF3D7_1350100
- PF3D7_1351400: 60S ribosomal protein L17, putative
- PF3D7_1368100: 26S proteasome regulatory subunit RPN11, putative
- PF3D7_1410600: eukaryotic translation initiation factor 2 subunit gamma, putative
- PF3D7_1431700: 60S ribosomal protein L14, putative
- PF3D7_0722400: OBG-like ATPase 1, putative
- PF3D7_0213700: conserved protein, unknown function
- PF3D7_0303200: lipin, putative
- PF3D7_0418200: eukaryotic translation initiation factor 3 subunit m, putative
- PF3D7_0517300: serine/arginine-rich splicing factor 1
- PF3D7_0525100: acyl-CoA synthetase
- PF3D7_0526500: conserved Plasmodium protein, unknown function
- PF3D7_0527000: DNA replication licensing factor MCM3, putative
- PF3D7_0532300: Plasmodium exported protein (PHISTb), unknown function
- PF3D7_0617800: histone H2A
- PF3D7_0624600: iswi chromatin-remodeling complex atpase
- PF3D7_0705400: DNA replication licensing factor MCM7
- PF3D7_0721100: conserved Plasmodium protein, unknown function
- PF3D7_0814200: DNA/RNA-binding protein Alba 1
- PF3D7_0817900: high mobility group protein B2
- PF3D7_0819900: U6 snRNA-associated Sm-like protein LSm3, putative
- PF3D7_0823200: RNA-binding protein, putative
- PF3D7_0910100: exportin-T
- PF3D7_0916700: RNA-binding protein musashi, putative
- PF3D7_0929400: high molecular weight rhoptry protein 2
- PF3D7_1018500: pre-mRNA splicing factor rds3, putative
- PF3D7_1021900: PHAX domain-containing protein
- PF3D7_1027300: peroxiredoxin merozoite capping protein 1
- PF3D7_1106000: RuvB-like helicase 2
- PF3D7_1107200
- PF3D7_1108700: heat shock protein 40, type ii
- PF3D7_1115700: cysteine proteinase falcipain 2a falcipain 2
- PF3D7_1116800
- PF3D7_1124600: ethanolamine kinase
- PF3D7_1126900: small nuclear ribonucleoprotein F, putative
- PF3D7_1133200: conserved Plasmodium protein, unknown function
- PF3D7_1140100: V-type proton ATPase subunit F, putative
- PF3D7_1203700: nucleosome assembly protein
- PF3D7_1216900: DNA-binding chaperone, putative
- PF3D7_1219100: clathrin heavy chain, putative
- PF3D7_1224300: polyadenylate-binding protein 1, putative
- PF3D7_1250300: vacuolar protein sorting-associated protein 26, putative
- PF3D7_1317100: DNA replication licensing factor MCM4
- PF3D7_1343700: kelch protein K13
- PF3D7_1346300
- PF3D7_1355800: splicing factor 3B subunit 5, putative
- PF3D7_1362200: RuvB-like helicase 3
- PF3D7_1364800: DNA-directed RNA polymerases I, II, and III subunit RPABC1, putative
- PF3D7_1403900: serine/threonine protein phosphatase cpped1
- PF3D7_1410200: CTP synthase
- PF3D7_1412100: mini-chromosome maintenance complex-binding protein, putative
- PF3D7_1412500: actin II
- PF3D7_1415200: DNA-directed RNA polymerases I and III subunit RPAC2, putative
- PF3D7_1419700: eukaryotic translation initiation factor 3 subunit h, putative
- PF3D7_1420600: pantothenate kinase 1
- PF3D7_1427900: leucine-rich repeat protein
- PF3D7_1437200: ribonucleoside-diphosphate reductase large subunit, putative
- PF3D7_1445900: ATP-dependent RNA helicase ddx17
